myo-inositol-1,3,4-trisphosphate 5/6-kinase (myo-inositol-1,3,4-trisphosphate 5/6-kinase 1, ITPK1, UniProt Q9SBA5)

Organism: Arabidopsis thaliana
Cofactors: Magnesium
EC: 2.7.1.159

Function
Myo-inositol-1,3,4-trisphosphate 5/6-kinase is an enzyme in the cytosol that catalyzes a reaction in the phytate biosynthesis pathway whereby D-myo-inositol (1,3,4)-trisphosphate is converted into either D-myo-inositol (1,3,4,6)-tetrakisphosphate or D-myo-inositol (1,3,4,5)-tetrakisphosphate. In Arabidopsis thaliana, myo-inositol-1,3,4-trisphosphate 5/6-kinase is encoded by 4 differentially expressed genes (ITPK1, ITPK2, ITPK3, and ITPK4).It requires magnesium ion as a cofactor.

Reactions catalysed
Inositol 1,3,4-trisphosphate + Adenosine triphosphate => Adenosine diphosphate + Hydrogen Ion + 1D-Myo-inositol 1,3,4,6-tetrakisphosphate
Inositol 1,3,4-trisphosphate + Adenosine triphosphate => Inositol 1,3,4,5-tetraphosphate + Adenosine diphosphate + Hydrogen Ion